Reaction: Carbamoyl phosphate + Deacetylcephalosporin C <-> Phosphate + O-Carbamoyl-deacetylcephalosporin C (SABIO-RK)